arginine degradation I (arginase pathway)

Organism: Homo sapiens
Source: HumanCyc 17.1

Identifier: ARGASEDEG-PWY
Synonyms: arginase degradative pathway; glutamate biosynthesis
Pathway class: L-arginine Degradation; L-glutamate Biosynthesis
Evidence: computational, experimental

Summary:
General Background Arginase-mediated L-arginine degradation is initiated by the enzyme arginase, catalyzing the hydrolysis of L-arginine to form L-ornithine and urea. Variations of the L-arginine-degradation pathway include arginine degradation I (arginase pathway), arginine degradation VI (arginase 2 pathway). About This Pathway This variant is the "classical" arginase pathway. In this pathway L-arginine is converted into L-glutamate in a series of three steps; following the initial step, catalyzed by arginase, L-ornithine is converted to L-glutamate 5-semialdehyde by ornithine aminotransferase (OAT). L-glutamate 5-semialdehyde undergoes a spontaneous conversion to (S)-1-pyrroline-5-carboxylate, which is then coverted in the third step, catalyzed by Δ1-pyrroline-5-carboxylate dehydrogenase, mitochondrial, to L-glutamate. In a subsequent step glutamate dehydrogenase (GDH) removes the amino group from L-glutamate, generating 2-oxoglutarate, which is fed to the TCA cycle I (prokaryotic) (see glutamate degradation to 2-oxoglutarate). Such conversion into L-glutamate is a common route for the degradation of amino acids, including L-glutamine, L-histidine, and L-proline (see the pathways glutamine degradation I, L-histidine degradation I and L-proline degradation I). The enzymes catalyzing the reactions of this pathway are present in the mitochondrial matrix. There are two isoforms of arginase - a mitochondrial form, arginase type 2, and a cytosolic form, arginase type 1. The cytosolic arginases, however, are believed to be involved mostly in the urea cycle (see urea cycle) [PMID 6408859], although this notion has been questioned [PMID 15050972]. Arginases were found in many tissues, including kidney and prostate, brain, skeletal muscle, placenta, lung, mammary gland, macrophage, uterus, testis, and gut [PMID 9256072, 15050972].

Reaction steps:
1. H2O + L-arginine => L-ornithine + urea (EC 3.5.3.1; ARGINASE-RXN)
   enzyme: arginase, encoded by ARG2; cofactors: Mn2+; inhibited by borate (noncompetitive), L-citrulline (noncompetitive), L-valine (noncompetitive), L-leucine (competitive), L-2-aminopentanoate (noncompetitive), L-isoleucine (noncompetitive), L-proline (noncompetitive); evidence: experimental, PMID 11370664, 16128822. Note: Arginase is an enzyme catalyzing the hydrolysis of arginine to form ornithine and urea through a metal-activated hydroxide mechanism [PMID 11258880]. In mammals two isozymes of arginase are recognized: A cytosolic form, arginase type 1 (AI), is highly expressed in the liver and is thought to be primarily involved in ureagenesis, and a mitochondrial form, arginase type 2 (AII), was reported to be widely expressed and to be involved in the biosynthesis of polyamines, the amino acids ornithine, proline, and glutamate, and in the inflammatory process, among others (see pathways superpathway of polyamine biosynthesis I, superpathway of polyamine biosynthesis II, arginine degradation I (arginase pathway) and L-proline biosynthesis III (from L-ornithine)). A more recent work, using in situ and quantitative PCR studies in mouse, reported that AI and not AII is the predominant isoform expressed during development and in the majority of organs [PMID 15050972]. While AI knockout mice die at the age of 10-12 days [PMID 12052859], the only phenotype of an AII knockout mouse was diminished fertility in homozygous males, supporting the observation that AII, which is highly expressed in prostate, is important for sperm function in semen [PMID 11154268, 15050972]. The human arginase type 2 is localized in the mitochondrial matrix [PMID 6408859]. It is found in many tissues, including kidney and prostate (where it is expressed most strongly), as well as brain, skeletal muscle, placenta, lung, mammary gland, macrophage, uterus, testis and gut [PMID 9256072]. Type II arginases are probably not a part of the urea cycle. It has been suggested that one of their main roles is to regulate nitric oxide production by limiting arginine availability for nitric oxide synthase [PMID 11370664].
   enzyme: Arginase-1, encoded by ARG1; located in cytoplasm
   enzyme: Arginase-2, mitochondrial, encoded by ARG2; located in mitochondrion
   enzyme: arginase, encoded by ARG1; activated by L-ornithine (allosteric), Mn2+ (allosteric); inhibited by D-octopine (noncompetitive), L-arginino-succinate (noncompetitive), L-lysine (competitive), homoarginine (competitive), L-canavanine (noncompetitive); evidence: experimental, PMID 2241902, 2515788. Note: Arginase is an enzyme catalyzing the hydrolysis of arginine to form ornithine and urea through a metal-activated hydroxide mechanism [PMID 11258880]. In mammals two isozymes of arginase are recognized: A cytosolic form, arginase type 1 (AI), is highly expressed in the liver and is thought to be primarily involved in ureagenesis, and a mitochondrial form, arginase type 2 (AII), was reported to be widely expressed and to be involved in the biosynthesis of polyamines, the amino acids ornithine, proline, and glutamate, and in the inflammatory process, among others. A more recent work, using in situ and quantitative PCR studies in mouse, reported that AI and not AII is the predominant isoform expressed during development and in the majority of organs [PMID 15050972]. While AI knockout mice die at the age of 10-12 days [PMID 12052859], the only phenotype of an AII knockout mouse was diminished fertility in homozygous males, supporting the observation that AII, which is highly expressed in prostate, is important for sperm function in semen [PMID 11154268, 15050972]. Human arginase type 1 is an important member of the urea cycle, and functions in the net production of urea for excretion of excess nitrogen. It is abundant in the liver of ureotelic animals (animals that excrete urate as the chief end-product of nitrogen metabolism). The human enzyme exists most likely as a trimer [PMID 11370664, 2515788] although there has been a claim that it exists as a monomer in its natural form [PMID 2241902].
2. L-ornithine + 2-oxoglutarate <=> L-glutamate + L-glutamate γ-semialdehyde (EC 2.6.1.13; ORNITHINE-GLU-AMINOTRANSFORASE-RXN)
   enzyme: Ornithine aminotransferase, renal form, encoded by OAT; located in mitochondrial matrix
   enzyme: ornithine aminotransferase, encoded by OAT; cofactors: pyridoxal 5'-phosphate; evidence: experimental, PMID 6819292. Note: Ornithine aminotransferase (OAT) is a mitochondrial matrix enzyme that catalyzes a reversible reaction of interconversion between L-ornithine and L-glutamate 5-semialdehyde [PMID 2507357]. The enzyme is expressed in many tissues, including liver, kidney, small intestine, brain and eye. The enzymes from liver and kidney differ significantly in their regulation, and were believed to be two distinct enzymes. However, DNA sequencing proved that the two enzymes are encoded by a single gene [PMID 2507357]. The human OAT was purified from liver, and found to be rather similar to the rat enzyme. The specific activity of the purified enzyme was 33 units/mg protein [PMID 6819292].
3. H2O + L-glutamate γ-semialdehyde + NAD+ => 2 H+ + L-glutamate + NADH (EC 1.2.1.-; RXN-14116)
   enzyme: L-glutamate γ-semialdehyde dehydrogenase, encoded by ALDH4A1; inhibited by 4-hydroxybenzaldehyde, 3-hydroxybenzaldehyde, L-glutamate (competitive), tris, iodoacetamide (irreversible), 4-aminobutanoate, NADH (competitive); evidence: experimental, PMID 22516612, 8621661, 3944130. Note: This substrate is in spontaneous equilibrium with its ring form (S)-1-pyrroline-5-carboxylate. The open chain form is thought to be utilized by the enzyme [PMID 22516612] (see H2O + H+ + (S)-1-pyrroline-5-carboxylate <=> L-glutamate γ-semialdehyde). When L-glutamate 5-semialdehyde was used as the assay substrate, the enzyme reaction was essentially irreversible. Straight chain aliphatic aldehydes with chain lengths of C4 (1-butanal) and longer were less active as substrates. L-aspartate 4-semialdehyde was not a substrate. Although the enzyme could use both NAD+ and NADP+, NAD+ was the preferred cofactor. The Km for NAD+ using acetaldehyde as substrate was 15 μM, whereas the Km for NADP+ was 350 μM [PMID 3944130]. A kinetic analysis of the enzyme was performed and a mechanism proposed [PMID 2803253]. Product inhibition by NADH and L-glutamate was demonstrated. Product inhibition studies with NADH gave a competitive pattern versus varied NAD+ concentrations and a non-competitive pattern versus varied L-glutamate 5-semialdehyde concentrations. L-glutamate gave a competitive pattern versus varied L-glutamate 5-semialdehyde concentrations and a non-competitive pattern versus varied NAD+ concentrations [PMID 2803253]. This enzyme catalyzes the NAD+-dependent conversion of L-glutamate 5-semialdehyde to L-glutamate in pathways L-proline degradation I and arginine degradation I (arginase pathway). It also catalyzes the NAD+-dependent conversion of L-4-hydroxyglutamate semialdehyde to erythro-4-hydroxy-L-glutamate in pathway 4-hydroxyproline degradation I. (S)-1-pyrroline-5-carboxylate is in spontaneous equilibrium with its hydrolysis product L-glutamate 5-semialdehyde (see H2O + H+ + (S)-1-pyrroline-5-carboxylate <=> L-glutamate γ-semialdehyde). Likewise, (3R,5S)-3-hydroxy-1-pyrroline-5-carboxylate is in spontaneous equilibrium with its hydrolysis product L-4-hydroxyglutamate semialdehyde (see H2O + H+ + pyrroline-hydroxy-carboxylate <=> L-4-hydroxyglutamate semialdehyde). The enzyme uses the open chain form of both substrates [PMID 22516612]. The enzyme from human liver has been purified and characterized. The native apparent molecular mass was 142 kDa by gel filtration chromatography and the subunit apparent molecular mass was 70.6 kDa by SDS-PAGE, suggesting a homodimer [PMID 3944130]. Two cDNA clones encoding the human pyrroline-5-carboxylate dehydrogenase (P5CDh) were isolated and expressed. Both cloned produced a mRNA molecule of the same size (3.2 kb), and contained the same reading frame. When expressed in a P5CDh-deficient strain of Saccharomyces cerevisiae, both clones conferred P5CDh activity and the ability to grow on proline as a sole nitrogen source [PMID 8621661]. The open reading frames of the clones encoded a 563 amino acid protein that contained a possible mitochondrial leader cleavage site in the N-terminus potentially yielding a processed protein of 539 amino acids. Northern blot analysis showed a human tissue distribution with highest expression in liver, followed by skeletal muscle, kidney, heart, brain, placenta, lung and pancreas. The enzyme is a member of the aldehyde dehydrogenase superfamily [PMID 8621661]. Earlier genetic evidence suggested that this enzyme has both Δ1-pyrroline-5-carboxylate dehydrogenase activity and Δ1-pyrroline-3-hydroxy-5-carboxylate dehydrogenase activity [PMID 500817, 4851275, 9700195]. Both activities are deficient in fibroblasts from patients with type II hyperprolinemia [PMID 500817]. The crystal structure of recombinant human enzyme has been determined at 2.5 Å resolution. The crystal structures of S352L and S352A mutant enzymes were also determined at 2.85 Å and 2.4 Å resolution, resepctively. The S352L mutation is associated with type II hyperprolinemia and it was found to alter the catalytic site, rendering the enzyme inactive. Steady state kinetic assays and NAD+ binding measurements were also performed. The homodimeric structure was confirmed by equilibrium analytical ultracentrifugation and crystal structure analysis. In addition, the crystal structure of the 93% identical mouse enzyme was determined at 1.3 Å resolution [PMID 22516612].

Genes (4): ARG2, ARG1, OAT, ALDH4A1
